Pathway figure: omega-Hydroxylation of phylloquinone by CYP4F2 is not increased by Alpha-tocopherol
Paper: ω-Hydroxylation of phylloquinone by CYP4F2 is not increased by α-tocopherol. Sherry M. Farley, et al. Mol Nutr Food Res. ;57(10):10.1002/mnfr.201200797. PMC3833818, F1
Text mining of the figure suggests these Homo sapiens genes: CYP4F2, A4GALT

Caption: The metabolic pathway of vitamins E and K involve their initial ω-hydroxylation by CYP4F2 followed by multiple rounds of β-oxidation to yield their respective urinary metabolites, carboxy ethyl hydroxy chroman (CEHC) for vitamin E and 5C- and 7C-aglycones for vitamin K.
